Pathway figure: Cigarette smoke exposure induces autophagy and apoptosis
Paper: Autophagy in the Lung. Stefan W. Ryter, et al. Proc Am Thorac Soc. 2010 Feb 15;7(1):13-21. PMC3137145, F3
Candidate Homo sapiens genes, from OCR of the figure and alias matching: ATG5, ATG12, EGR1, ATG4B, ATG7, ATG3

Caption: Cigarette smoke exposure induces autophagy and apoptosis. Our recent studies indicate that exposure to cigarette smoke extract (CSE) in lung epithelial cells leads to the activation of autophagy. Specifically, CSE activated microtubule-associated protein-1 light chain (LC) 3B, a regulator of autophagosome formation, through an early growth response (Egr)-1–dependent transcriptional mechanism. Furthermore, CSE stimulated the increased expression of other molecules involved in activation of the autophagic pathway, including Atg4B, Atg5, and Atg7, in cultured epithelial cells. CSE exposure concurrently activated the extrinsic apoptotic pathway in lung epithelial cells, involving the activation of the death-inducing signal complex (DISC), and activation of downstream caspase-8, -9, and -3, leading to cell death by apoptosis. In the CSE model, we demonstrated that activation of the autophagic pathway led to increased apoptosis, as siRNA-directed knockdown of LC3B inhibited DISC formation and caspase activation in this model. Further studies are needed to define the relationship between autophagy and apoptosis in the CSE model. ROS = reactive oxygen species.
